# shieldin complex subunit 3
KEGG ortholog K26130
Symbol: SHLD3

Functional classification:
KEGG Orthology (KO) > Brite Hierarchies > Protein families: genetic information processing > DNA repair and recombination proteins
DNA repair and recombination proteins > Eukaryotic type > DSBR (double strand breaks repair) > NHEJ (non-homologous end-joining) > Other NHEJ factors

Genes in model organisms:
Homo sapiens (human): SHLD3
Mus musculus (house mouse): Shld3
Rattus norvegicus (rat): Shld3
Danio rerio (zebrafish): shld3

References:
Gupta R et al. DNA Repair Network Analysis Reveals Shieldin as a Key Regulator of NHEJ and PARP Inhibitor Sensitivity. Cell 173:972-988.e23 (2018) PMID:29656893
